Prostaglandins and cancer
Prostaglandins and cancer. D Wang, et al. Gut. 2006 Jan;55(1):115-122. PMC1856377, F1

Overview of prostaglandin (PG) synthesis and main functions. Arachidonic acid can be metabolised through three major pathways. In the cyclooxygenase (COX) pathway, each COX‐2 derived prostaglandin (PGI2, PGE2, PGD2, PGF2α) or thromboxane A2 (TxA2) has its unique functions. NSAIDs, non‐steroidal anti‐inflammatory drugs; COXIBs, COX‐2 selective inhibitors.
